# GSK690693
Type: chemical
Organism: Homo sapiens
Identifier: CHEBI:90677

Targets:
1. GSK690693 (chemical) down-regulates AKT (protein family) by chemical inhibition. Other
2. GSK690693 (chemical) down-regulates AKT1 by chemical inhibition. Other
3. GSK690693 (chemical) down-regulates the activity of AKT1 by chemical inhibition. PMID 22037378
4. GSK690693 (chemical) down-regulates AKT2 by chemical inhibition. Other
5. GSK690693 (chemical) down-regulates AKT3 by chemical inhibition. Other